Arachidonate epoxygenase / epoxide hydrolase
Homo sapiens pathway, WikiPathways WP678
Classified as: arachidonic acid metabolic pathway; lipid metabolic pathway; metabolic pathway of secondary metabolites; classic metabolic pathway

The cytochrome P450-dependent formation of polyunsaturated fatty acid epoxides is an important biochemical pathway creating mediators of inflammation and blood pressure regulation.  Once formed these compounds can be incorperated into phospholipid membrance, and released by the action of phospholipase A2.  The epoxides of arachidonic acid, i.e. the epoxyeicosatrieneoic acid or EETs, are putative endothelial derived hyperpolarization factors which increase the open state probability of Ca++ sensitive K+ channels, leading to vasodilation in arteriolar beds.  The 11(12)-EET in particular appears to have potent functions in vasodilation, and are inhibitors of NFKb dependent inflammatory signalling, and PAI-1 activity.  The 5(6)-EET appears unique, in that its metabolic transformation through cyclooxygenase activities produces potent vasoconstrictors.  With the exception of the 5(6)-EET, these epoxy fatty acids are good substrates for the soluble epoxide hydrolase.  Hydrolytic tranformation to vicinal diols eliminates vasoactive actions, however these vicinal diols have been reported to have other biological activites, including PPAR-alpha activation.  Recent development of inhibitors of the soluble epoxide hydrolase are proving to have potent anti-inflammatory, anti-hypertensive, and anti-nociceptive properties.  Reports of enzyme catalyzed glutathione-conjugates of the epoxy fatty acids have been reported, but the activity and relavance of these potential metabolic products are unknown to date.

Steps of the pathway:
- Arachidonic acid -> (14(15)-EpETrE, 8(9)-EpETrE, 5(6)-EpETrE, 11(12)-EpETrE) (catalysed by (CYP2C9, CYP2C8, CYP2J2))
- (14(15)-EpETrE, 8(9)-EpETrE, 5(6)-EpETrE, 11(12)-EpETrE) -> Glutathionyl-HETrEs (catalysed by GST3 (GSTP1))
- (14(15)-EpETrE, 8(9)-EpETrE, 5(6)-EpETrE, 11(12)-EpETrE) -> Phosphotidyl-EpETrEs (catalysed by Catalyst)
- 5(6)-EpETrE -> 5(6)-Epoxy-PGE1 (catalysed by COX (COX5A))
- 5(6)-EpETrE -> 5,6-DiHETrE (catalysed by EPHX2)
- 5,6-DiHETrE -> 5,6-DiH-PGF1a (catalysed by COX (COX8A))
- 11(12)-EpETrE -> 11,12-DiHETrE (catalysed by EPHX2)
- 8(9)-EpETrE -> 8,9-DiHETrE (catalysed by EPHX2)
- 14(15)-EpETrE -> 14,15-DiHETrE (catalysed by EPHX2)

Gene products (7): CYP2C9, EPHX2, COX5A, CYP2C8, GSTP1, COX8A, CYP2J2

Small molecules: Glutathionyl-HETrEs, 5,6-DiH-PGF1a, Phosphotidyl-EpETrEs, 11,12-DiHETrE, 14(15)-EpETrE, 5(6)-Epoxy-PGE1, 5,6-DiHETrE, 8(9)-EpETrE, 5(6)-EpETrE, 11(12)-EpETrE, 8,9-DiHETrE, 14,15-DiHETrE, Arachidonic acid

Diagram labels: Product
Notes on components:
- 5,6-DiH-PGF1a: full name = 5,6-Dihydro-Prostaglandin F1a
- EPHX2: 5(6)-EpETrE is a poor sEH substrate
Literature for components:
- CYP2C9: PMID 16258029, 16179585
- 5,6-DiH-PGF1a: PMID 6548162
- EPHX2: PMID 15748653
- EPHX2: PMID 15748653, 17164131
- 14(15)-EpETrE: PMID 3977905
- 5(6)-Epoxy-PGE1: PMID 3977905, 6548162, 16179585, 17494091
- CYP2C8: PMID 16258029
- GST3 (GSTP1): PMID 16399376
- CYP2J2: PMID 18216721, 16258029
References:
- Inceoglu B et al. (2007) Soluble epoxide hydrolase inhibition reveals novel biological functions of epoxyeicosatrienoic acids (EETs). Prostaglandins Other Lipid Mediat. PMID 17164131
- Newman JW et al. (2005) Epoxide hydrolases: their roles and interactions with lipid metabolism. Prog Lipid Res. PMID 15748653
- Sacerdoti D et al. (2003) Role of cytochrome P450-dependent arachidonic acid metabolites in liver physiology and pathophysiology. Prostaglandins Other Lipid Mediat. PMID 14626496
- Harder DR et al. (2000) Molecular mechanisms controlling nutritive blood flow: role of cytochrome P450 enzymes. Acta Physiol Scand. PMID 10759591
- Morisseau C et al. (2008) Gerry Brooks and epoxide hydrolases: four decades to a pharmaceutical. Pest Manag Sci. PMID 18383502
- Oliw EH (1984) Biosynthesis of 5,6-dihydroxyprostaglandin E1 and F1 alpha from 5,6-dihydroxyeicosatrienoic acid by ram seminal vesicles. Biochim Biophys Acta. PMID 6548162
- Sarkis A et al. (2004) Role of cytochrome P450 metabolites of arachidonic acid in hypertension. Curr Drug Metab. PMID 15180494
- Larsen BT et al. (2006) Epoxyeicosatrienoic and dihydroxyeicosatrienoic acids dilate human coronary arterioles via BK(Ca) channels: implications for soluble epoxide hydrolase inhibition. Am J Physiol Heart Circ Physiol. PMID 16258029
- Mannervik B et al. (2005) Nomenclature for mammalian soluble glutathione transferases. Methods Enzymol. PMID 16399376
- Capdevila JH et al. (1987) A novel pool of rat liver inositol and ethanolamine phospholipids contains epoxyeicosatrienoic acids (EETs). Biochem Biophys Res Commun. PMID 3619897
- Oliw EH et al. (1985) On the metabolism of epoxyeicosatrienoic acids by ram seminal vesicles: isolation of 5(6)epoxy-prostaglandin F1 alpha. Biochem Biophys Res Commun. PMID 3977905
- Larsen BT et al. (2008) Hydrogen peroxide inhibits cytochrome p450 epoxygenases: interaction between two endothelium-derived hyperpolarizing factors. Circ Res. PMID 17975109
- Spector AA et al. (2004) Epoxyeicosatrienoic acids (EETs): metabolism and biochemical function. Prog Lipid Res. PMID 14636671
- Carroll MA et al. (1988) Novel renal arachidonate metabolites. Am J Med Sci. PMID 2834948
- Vriens J et al. (2005) Modulation of the Ca2 permeable cation channel TRPV4 by cytochrome P450 epoxygenases in vascular endothelium. Circ Res. PMID 16179585
- Spearman ME et al. (1985) Novel glutathione conjugates formed from epoxyeicosatrienoic acids (EETs). Arch Biochem Biophys. PMID 4051502
- Nüsing RM et al. (2007) Epoxyeicosatrienoic acids affect electrolyte transport in renal tubular epithelial cells: dependence on cyclooxygenase and cell polarity. Am J Physiol Renal Physiol. PMID 17494091
- Zhang L et al. (2008) Genetic variation in cytochrome P450 2J2 and soluble epoxide hydrolase and risk of ischemic stroke in a Chinese population. Pharmacogenet Genomics. PMID 18216721